Rnf5 (MGI:MGI:1860076)
Organism: Mus musculus
Type: Gene Ontology causal activity model

Annotated activities:
- Rnf5 acts causally upstream of or within protein destabilization [direct assay: PMID 23093945]
- Rnf5 acts causally upstream of or within response to bacterium [mutant phenotype: PMID 23093945]
- Rnf5 acts causally upstream of or within negative regulation of autophagy [mutant phenotype: PMID 23093945]
- Rnf5 acts causally upstream of or within regulation of autophagosome assembly [mutant phenotype: PMID 23093945]
- Rnf5 acts causally upstream of or within protein ubiquitination [direct assay: PMID 23093945]
- Rnf5 has protein binding; input Atg4b [physical interaction: PMID 23093945]
Other statements:
- Rnf5 (located in membrane) [direct assay: PMID 23093945]